mmu-miR-494-3p
Rattus norvegicus, miRTarBase

Content: experimentally tested microRNA to target interactions; genes are those of the organism named

Repressed targets with strong evidence (5):
- Pten (phosphatase and tensin homolog): Luciferase reporter assay (site UACCGGCAGCAUCAAAUGUUUCA, CTAGGGTGATA TGCTACCAAT AAGTGGTATT GAAAGC); Luciferase reporter assay; PMID 20837890, 28368292
- Fgfr2 (fibroblast growth factor receptor 2): Luciferase reporter assay (site AUACUGACAAUAAAAAUGUUUCU, GAGAAAGTATTTAATAAAACCTGTTAATTTTTATACTGACA ); PMID 20837890
- Lif (LIF, interleukin 6 family cytokine): Luciferase reporter assay (site AUGUACCCUGUGGGAAUGUUUCA, GAATGTACCCTGTGGGACACGACTATACTGACAGATTATAAGC); PMID 20837890
- Rock1 (Rho-associated coiled-coil containing protein kinase 1): Luciferase reporter assay (site UCUAGGGUGAUAUGCAUGUUUCA, CTAGGGTGATATGCTACCAATAAGTGGTATTGAAAGC); PMID 20837890
- Camk2b (calcium/calmodulin-dependent protein kinase II beta): Luciferase reporter assay (site CUCUCCUCUUCAUGCAUGUUUCU, GATCCTGGGACGTCCTCTCCTCTTCATGCCACTACATGAGTGCATGAAG); PMID 20837890
